Ligand: VEGFB
Organism: Homo sapiens
Protein name: Vascular endothelial growth factor B

Receptors in cell-cell communication lists:
FLT1 (Vascular endothelial growth factor receptor 1): listed by Baccin 2019 (via LIANA), CellCall (via LIANA), CellChatDB (via LIANA), CellChatDB v2, CellPhoneDB v5, CellTalkDB, Cellinker (via LIANA), ConnectomeDB2025, EMBRACE (via LIANA), Guide to Pharmacology (via LIANA), ICELLNET (via LIANA), ICELLNET v2, Kirouac 2010 (via LIANA), LRdb, NicheNet v1, NicheNet v2, OmniPath ligrecextra, Pavlicev 2017, Qiao 2014, Ramilowski 2015, Raredon 2019, connectomeDB2020, iTALK; VEGF signalling; secreted signaling; KEGG: hsa04370; Signaling by Vascular endothelial growth factor; ligand-receptor; Growth factor: VEGF family; secreted ligand; literature supported; stimulation; growth factor; VEGF; PMID 16633338, 11181169, 26285753, 9751730, 97517301, 10409677, 21071413, 29397867, 18988627, 20501651, 23331499
NRP1 (Neuropilin-1): listed by Baccin 2019 (via LIANA), CellPhoneDB (via LIANA), CellPhoneDB v5, CellTalkDB, Cellinker (via LIANA), ConnectomeDB2025, EMBRACE (via LIANA), ICELLNET (via LIANA), ICELLNET v2, LIANA consensus, LRdb, NicheNet v1, NicheNet v2, OmniPath ligrecextra, Pavlicev 2017, Qiao 2014, Ramilowski 2015, Raredon 2019, connectomeDB2020, iTALK; Signaling by Vascular endothelial growth factor; ligand-receptor; Growth factor; secreted ligand; inferred from the human pair; literature supported; growth factor; VEGF; PMID 11181169, 10409677, 409677
RET (Proto-oncogene tyrosine-protein kinase receptor Ret): listed by CellTalkDB, EMBRACE (via LIANA), LIANA consensus, LRdb, NicheNet v2, OmniPath ligrecextra, Ramilowski 2015, iTALK; putative; growth factor; PMID 32196115
FLT1+KDR: listed by CellPhoneDB (via LIANA), CellPhoneDB v5, ICELLNET (via LIANA), ICELLNET v2, LIANA consensus, OmniPath ligrecextra; Signaling by Vascular endothelial growth factor; ligand-receptor; Growth factor: VEGF family; PMID 22828632, 8806634
TYRO3 (Tyrosine-protein kinase receptor TYRO3): listed by EMBRACE (via LIANA), LRdb, OmniPath ligrecextra, Ramilowski 2015, iTALK; putative; growth factor
ADRB2 (Beta-2 adrenergic receptor): listed by CellPhoneDB (via LIANA), LIANA consensus, NicheNet v1; predicted
KDR (Vascular endothelial growth factor receptor 2): listed by CellCall (via LIANA), Cellinker (via LIANA), NicheNet v2
FAT1 (Protocadherin Fat 1): listed by NicheNet v1; predicted
ITGB1 (Integrin beta-1): listed by NicheNet v1; predicted